MNXR197090: reaction in the MetaNetX namespace

Reaction: deoxyhumulone + a reduced two electron carrier + O2 = Humulone + Acceptor + H2O
Not balanced or not checked.
Compounds:
- deoxyhumulone (MNXM11406; chebi:134345), C21H30O4, charge 0, SMILES CC(C)=CCC1=C(O)C(CC=C(C)C)=C(O)C(C(=O)CC(C)C)=C1O
- a reduced two electron carrier (MNXM36; metacycM:Donor-H2), H4*, charge 0, SMILES [H][*]([H])([H])[H]
- O2 (MNXM735438; chebi:15379), O2, charge 0, SMILES O=O
- Humulone (MNXM1368707; seedM:cpd07581), C21H28O5, charge -2, SMILES CC(C)=CCC1=C([O-])[C@](O)(CC=C(C)C)C([O-])=C(C(=O)CC(C)C)C1=O
- Acceptor (MNXM8975; keggC:C00028)
- H2O (WATER; mnx:WATER), H2O, charge 0, SMILES [H]O[H]

The same reaction in each source database:
- ModelSEED rxn47263: O2 + deoxyhumulone + Donor-H2 = H2O + Humulone + Acceptor
